MTA1
Organism: Homo sapiens

Complexes listed under this subunit:
1. MTA1/DJ1 complex: MTA1, PARK7 [SIGNOR]